ERAP2 (Homo sapiens): relations recorded in Comparative Toxicogenomics Database

ERAP2 is affected by (-)-demecolcine [PMID 23649840]; BKM120 [PMID 36139627]; Vincristine [PMID 23649840]; aflatoxin B1 [PMID 20106945, 27153756]; all-trans-retinoic acid [PMID 33167477]; aristolochic acid A [PMID 33212167]; capecitabine [PMID 36183961]; chloropicrin [PMID 26352163]; cisplatin [PMID 27392435]; copper(II) sulfate [PMID 19549813]; cyclosporin A [PMID 20106945, 21632981, 25562108]; dicrotophos [PMID 28302478]; doxorubicin [PMID 29803840]; ethyl methanesulfonate [PMID 23649840]; formaldehyde [PMID 23649840]; ivermectin [PMID 32959892]; methyl methanesulfonate [PMID 23649840]; nickel atom [PMID 25583101]; paracetamol [PMID 29067470]; potassium chromate [PMID 22714537]; potassium dichromate [PMID 23718831]; sodium arsenite [PMID 22714537]; sotorasib [PMID 36139627]; temozolomide [PMID 31758290]; testosterone enanthate [PMID 17440010].
ERAP2 is affected by thapsigargin [PMID 29453283]; trametinib [PMID 36139627]; triclosan [PMID 30510588]; urethane [PMID 28818685]; valproic acid [PMID 29154799].